Pathway figure: Two common pathways implicated in thyroid cancer
Paper: Indeterminate thyroid nodules in the era of molecular genomics. Sarika N. Rao, et al. Mol Genet Genomic Med. 2020 Sep;8(9):e1288. PMC7503096, F1
Text mining of the figure suggests these Homo sapiens genes: PTEN, MTOR, TERT

Caption: Two common pathways implicated in thyroid cancer. The MAPK and the PI3K pathways are activated by the receptor tyrosine kinase (RTK) or by a fusion RTK. RTKs may include VEGFR, RET, FGFR, while fusion RTKs include RET/PTC, NTRK, and ALK. Increased activity of either of these RTKs (orange or red bars) by growth factors or increased expression by these sites, as well as mutations along the pathway, results in oncogenic activation of these pathways. Either pathway activation leads to tumor progression, differentiation, and decreased cell death. The MAPK pathway may be activated by mutations within RAS (H‐,N‐,K‐) or RAF, most specifically BRAFV600E. The PI3K pathway is negatively regulated by PTEN and may be activated by mutations in RAS, PIK3CA, PTEN, AKT, and mTOR. TP53 is a tumor suppressor gene and plays a role in regulating cell death, hence mutations within this gene lead to increased cell proliferation. TERT is a gene encoding the enzyme telomerase, and a mutation within the promoter region allows cells to overcome senescence, therefore increasing tumorigenesis. Patients with TERT promotor mutations that coexist with BRAF or RAS mutations have a worse prognosis
